Kinetic measurements of one enzymatic reaction
Bacillus subtilis: spore photoproduct lyase (EC 4.1.99.14), splB (P37956). Source: Dinucleotide spore photoproduct, a minimal substrate of the DNA repair spore photoproduct lyase enzyme from Bacillus subtilis (PMID 16829676).
  - forward direction; cofactor S-Adenosyl-L-methionine, Iron-sulfur; rate law Michaelis-Menten; recombinant; pH 8, 37 °C; concentration(unknown compound) 1e-06 M, concentration(S-Adenosyl-L-methionine) 0.001 M, concentration((5R)-5,6-Dihydro-5-(thymidin-7-yl)thymidine) 0 to 3.5e-05 M, Km((5R)-5,6-Dihydro-5-(thymidin-7-yl)thymidine) 6e-06 M, Vmax 0.004 mol s^-1 mol^-1

Reaction: (5R)-5,6-Dihydro-5-(thymidin-7-yl)thymidine <-> Thymidylyl-(3'->5')-thymidylate (SABIO-RK)